Relations of Homo sapiens PCOLCE in Comparative Toxicogenomics Database, through Pathway Commons
Gene-to-gene relations here were derived automatically, often by joining two papers through a shared chemical. They need not mean that one gene acts on the other.

PCOLCE has its expression controlled by INS [PMID 28628672]; NOG [PMID 27188386]; TGFB1 [PMID 30165855].
PCOLCE is affected by 17beta-estradiol [PMID 30165855, 31614463]; 3-isobutyl-1-methyl-7H-xanthine [PMID 28628672]; 4,4'-sulfonyldiphenol [PMID 25912373]; Arsenic Trioxide [PMID 20458559]; Bisphenol B [PMID 34186270]; N(alpha)-methyl-L-tryptophan [PMID 31054353]; Selenium [PMID 19244175]; Vitamin E [PMID 19244175]; Zinc deficiency [PMID 16979875]; aflatoxin B1 [PMID 27153756]; aristolochic acid A [PMID 33212167]; benzo[a]pyrene [PMID 27901495]; benzo[e]pyrene [PMID 30157460]; bisphenol A [PMID 28628672, 34186270]; carmustine [PMID 15980968]; deoxynivalenol [PMID 31863870]; dexamethasone [PMID 28628672]; dorsomorphin [PMID 27188386]; doxorubicin [PMID 29803840]; entinostat [PMID 26272509, 27188386]; indometacin [PMID 28628672]; isotretinoin [PMID 20436886]; methapyrilene [PMID 30157460]; methylarsonous acid [PMID 24625837]; paclitaxel [PMID 19682730].
PCOLCE is affected by panobinostat [PMID 27188386]; phorbol 13-acetate 12-myristate [PMID 16979875]; potassium dichromate [PMID 23718831]; silver molecular entity [PMID 29703973]; sodium arsenite [PMID 29301061]; sulforaphane [PMID 31838189]; tert-butyl hydroperoxide [PMID 15336504]; trichostatin A [PMID 24935251]; triclosan [PMID 30510588]; valproic acid [PMID 17292431, 23179753, 24896083, 24935251, 25979313, 26272509 and 3 more].